Organism: Plasmodium falciparum 3D7
Source: Malaria Parasite Metabolic Pathways (MPMP)

Roles in the map and the genes that fill them:
- PF3D7_1344600: lipoyl synthase
- PF3D7_0921400: NifU-like scaffold protein
- PF3D7_1103400: sulfur cluster assembly protein SufD
- PF3D7_716600
- PF3D7_522700
- PF3D7_1318100: ferredoxin, putative
- PF3D7_910800
- PF3D7_622200
- PF3D7_1022800: 4-hydroxy-3-methylbut-2-en-1-yl diphosphate synthase (ferredoxin), putative
- PF3D7_910900
- PF3D7_1342100: aconitate hydratase
- PF3D7_1214600
- PF3D7_1454500: iron-sulfur cluster assembly protein ISCU
- PF3D7_207200
- PF3D7_727200
- PF3D7_720400
- PF3D7_614800
- PF3D7_1220500: ribosome biogenesis protein TSR3, putative
- PF3D7_1361600: Fe-S assembly protein iscx, putative
- PF3D7_1439400: cytochrome b-c1 complex subunit Rieske, putative
- PF3D7_927300
- PF3D7_1212800: succinate dehydrogenase [ubiquinone] iron-sulfur subunit, mitochondrial
- PF3D7_709200
- PF3D7_416700
- PF3D7_930900
- PF3D7_1306300: SAM dependent methyltransferase, putative
- PF3D7_API04700
- PF3D7_1472700: DNA-directed RNA polymerase, alpha subunit, putative
- PF3D7_1406900: radical SAM protein, putative
- PF3D7_322500
- PF3D7_104400
- PF3D7_1017000: DNA polymerase delta catalytic subunit
- PF3D7_934100
- PF3D7_1128500: Fe-S cluster assembly factor hcf101, putative
- PF3D7_1227800: elongator complex protein 3, putative
- PF3D7_1022900: COX13 CDGSH iron-sulfur domain-containing protein, putative
- PF3D7_0524900: S-adenosyl-l-methionine-dependent trna 4-demethylwyosine synthase, putative
- PF3D7_1458700: exonuclease V, mitochondrial, putative
- PF3D7_1238800: acyl-CoA synthetase
- PF3D7_1435300: glutamate synthase [NADH], putative
- PF3D7_606900
- PF3D7_1408400: FANCJ-like helicase, putative
- PF3D7_1143300: DNA-directed RNA polymerases I and III subunit RPAC1, putative
- PF3D7_515800
- PF3D7_1415200: DNA-directed RNA polymerases I and III subunit RPAC2, putative
- PF3D7_1413800: diphthamide biosynthesis protein 1, putative
- PF3D7_923000
- PF3D7_614200
- PF3D7_1324500: DEAD box helicase, putative
- PF3D7_302700
- PF3D7_1129500: A/G-specific adenine glycosylase, putative
- PF3D7_306300
- PF3D7_824600
- PF3D7_1368200: ABC transporter E family member 1, putative

The pathway described above is: Genes coding for Fe-S containing proteins

Category: Physiology > Mitochondrial functions
